Differential expression analysis of genes related to lipid metabolism under ND in P. cruentum
Transcriptomic survey reveals multiple adaptation mechanisms in response to nitrogen deprivation in marine Porphyridium cruentum. Li Wei, et al. PLoS One. 2021;16(11):e0259833. PMC8601545, F7

The pathway of lipid metabolism was briefly constructed and the transcriptional change of sever unigenes was presented with arrow of “↑” and “↓” represented upregulation and downregulation under ND, respectively.
